(3E)-4-(2-hydroxyphenyl)-2-oxobut-3-enoate hydro-lyase
KEGG reaction R05136

## Equation
Salicylaldehyde + Pyruvate <=> trans-o-Hydroxybenzylidenepyruvate + H2O

## Compounds
H2O (C00001, H2O)
Pyruvate (C00022, C3H4O3)
Salicylaldehyde (C06202, C7H6O2)
trans-o-Hydroxybenzylidenepyruvate (C06203, C10H8O4)

## Substrate-product pairs
Salicylaldehyde / trans-o-Hydroxybenzylidenepyruvate (RC00924)
Pyruvate / trans-o-Hydroxybenzylidenepyruvate (RC00936)

## Pathways
Naphthalene degradation (map00626)
Metabolic pathways (map01100)
Microbial metabolism in diverse environments (map01120)
Degradation of aromatic compounds (map01220)

## Modules
Naphthalene degradation, naphthalene => salicylate (M00534)

## Enzymes
trans-o-hydroxybenzylidenepyruvate hydratase-aldolase (EC 4.1.2.45)

## Orthologs
trans-o-hydroxybenzylidenepyruvate hydratase-aldolase (nahE, K14585)

## Cross-references
RHEA: 27392
